Pathway figure: Siglec-8 Signals Through a Non-Canonical Pathway to Cause Human Eosinophil Death In Vitro
Paper: Siglec-8 Signals Through a Non-Canonical Pathway to Cause Human Eosinophil Death In Vitro . Daniela J. Carroll, et al. Front Immunol. 2021;12:737988. PMC8549629, F8
Automatic matches of the figure's words to Homo sapiens gene names (unchecked): SYK, TIAM1, TRIO, RAC1, BTK, PAK1
Automatic matches of the figure's words to Mus musculus gene names (unchecked): Syk, Tiam1, Trio, Rac1, Btk, Pak1

Caption: Proposed signaling pathway leading from Siglec-8 engagement to eosinophil cell death. Cellular events that occur in the cell death process are named in filled boxes. Positively identified signaling molecules are placed in boxes outlined in blue, candidate molecules that may be involved in the pathway are placed in boxes outlined in green, and molecules that do not appear to be involved in the pathway are placed in boxes outlined in red. Pharmacological inhibitors are named in red text adjacent to their molecular target, and the timing of signaling molecule activation is added in bold text adjacent to SFK, ERK1/2, and Btk. The data in this study identify and place molecules necessary in this pathway upstream or downstream of the named cellular events in the diagram. The precise sequence of molecules is hypothetical based on the literature, with well-supported interactions indicated with solid arrows and possible interactions indicated with dotted arrows.
